# BRANCHIOOTIC SYNDROME 1
Organism: Homo sapiens
Source: DisGeNet, disease

Members (2):
- EYA1, SIX1